Enobosarm (USAN)
KEGG drug D10221

Properties:
Formula: C19H14F3N3O3
Exact mass: 389.0987
Mol weight: 389.33

Efficacy:
Osteoporosis agent, Selective androgen receptor modulator

Targets:
NR3C4 (AR)

Classification:
Target-based classification of drugs > Nuclear receptors > Estrogen like receptors > 3-Ketosteroid receptor > NR3C4 (AR)

Cross-references:
CAS: 841205-47-8
PubChem: 163312252
PDB-CCD: RLJ[PDBj]
